Protein: Pten (phosphatase and tensin homolog)
Organism: Mus musculus
Source: PhosphoSitePlus regulatory sites
Protein type: Carbohydrate Metabolism - inositol phosphate; EC 3.1.3.16; EC 3.1.3.48; EC 3.1.3.67; Motility/polarity/chemotaxis; Nuclear receptor co-regulator; PHOSPHATASE; Phosphatase, lipid; Tumor suppressor
UniProt: O08586

Modified sites with a known effect (8):
- K13 ubiquitylation: KEIVSRNkRRYQEDG | function: intracellular localization; phosphorylation | PMID 29735527
- T366 phosphorylation: ASSSTSVtPDVSDNE | function: protein stabilization | process: cell growth, inhibited | PMID 20940307; 35603900
- S370 phosphorylation: TSVTPDVsDNEPDHY | function: protein stabilization | PMID 20940307
- S380 phosphorylation: EPDHYRYsDTTDSDP | function: protein stabilization; enzymatic activity, inhibited; intracellular localization | process: cell cycle regulation; carcinogenesis, induced; signaling pathway regulation | note: regulates PI3K-AKT and Wnt/?-catenin signalling | PMID 18332125; 24367090; 37225693
- T382 phosphorylation: DHYRYSDtTDSDPEN | function: enzymatic activity, inhibited | PMID 24367090
- T383 phosphorylation: HYRYSDTtDSDPENE | function: enzymatic activity, inhibited | PMID 24367090
- S385 phosphorylation: RYSDTTDsDPENEPF | process: carcinogenesis, induced; cell motility, induced | PMID 22388104
- S398 phosphorylation: PFDEDQHsQITKV__ | function: molecular association, regulation; intracellular localization; methylation; phosphorylation | process: cell cycle regulation; carcinogenesis, induced; DNA repair, induced; carcinogenesis, inhibited; apoptosis, induced; apoptosis, inhibited; signaling pathway regulation | protein binding: MDC1 (induced); WHSC1 (induced) | note: inhibits H2AX and CDK2 phosphorylation, inhibits AKT/p27Kip1 signaling; induces NSD2 mediated dimethylation of PTEN | PMID 31217297; 34059798
